Regulon: ArgR regulon
Organism: Corynebacterium kroppenstedtii DSM 44385
Source: RegPrecise 3
Regulator type: Transcription factor
Regulation mode: repressor
Size: 8 genes in 1 operons
Method: comparative genomics reconstruction; positions are relative to the first gene's start codon
Biological process: Arginine biosynthesis
Effector: Arginine
Regulator family: ArgR
Regulator locus tag: ckrop_0841
Regulog: ArgR - Corynebacteriaceae

Regulated operons:
Operon argC-argJ-argB-argD-argF-argR-argG-argH
  Site: TGAATAATTTGCA at -44 (score 5.4)
  argC (ckrop_0836): N-acetyl-gamma-glutamyl-phosphate reductase (EC 1.2.1.38)
  argJ (ckrop_0837): Glutamate N-acetyltransferase (EC 2.3.1.35) / N-acetylglutamate synthase (EC 2.3.1.1)
  argB (ckrop_0838): Acetylglutamate kinase (EC 2.7.2.8)
  argD (ckrop_0839): Acetylornithine aminotransferase (EC 2.6.1.11)
  argF (ckrop_0840): Ornithine carbamoyltransferase (EC 2.1.3.3)
  argR (ckrop_0841): Arginine pathway regulatory protein ArgR, repressor of arg regulon
  argG (ckrop_0842): Argininosuccinate synthase (EC 6.3.4.5)
  argH (ckrop_0843): Argininosuccinate lyase (EC 4.3.2.1)
